Intracellular effects of soluble mediators are mainly mediated through the interaction with specific receptors that link extracellular signals up to modulation of gene expression
Update on the Protective Molecular Pathways Improving Pancreatic Beta-Cell Dysfunction. Alessandra Puddu, et al. Mediators Inflamm. 2013;2013:750540. PMC3659509, F1

Intracellular effects of soluble mediators are mainly mediated through the interaction with specific receptors that link extracellular signals up to modulation of gene expression. GLP-1 signaling pathway is activated after the binding to its receptor, GLP-1R, and subsequent transactivation of the EGFR. GLP-1's effects on beta-cell are mainly mediated by the cAMP signaling pathway. GLP-1 potentiates glucose-induced insulin secretion, improves the function of pancreatic beta-cells by promoting neogenesis and proliferation and by decreasing apoptosis signals, increases antioxidant defense, promotes insulin gene transcription, mRNA stability, and biosynthesis, and increases the expression of Pdx-1 and the binding of Pdx-1 to the insulin promoter. Exendin 4, a GLP-1R agonist, potentiates expression of gene products subjected to the UPR in response to ER stress, stimulates GK expression, and prevents depletion of SERCA expression. Metformin enhances the expression of GLP-1R, via a peroxisome proliferator-activated receptor- (PPAR-) α-dependent mechanism, and improves the responsiveness to incretins. The thiazolidinediones (TDZs) act by activating the nuclear receptors PPARγ. TDZs preserve pancreatic beta-cell mass and improve their function, prevent NF-κB activation, improve insulin secretory capacity in patients with diabetes, protect human islets against apoptosis, and maintain the homeostasis of intracellular Ca2+ preventing the loss of SERCA. Extracellular signaling is mediated by cytosolic molecules which can be enzymes, ions, and so on. The PI3K/Akt signaling is a converging pathway in the regulation of beta-cell mass by growth factors, insulin, incretins, and glucose. The health of the beta-cell is also related to the maintenance of its homeostasis during its intensive function. The UPR restores ER homeostasis by decreasing ER protein load and increasing ER folding capacity. Intracellular Ca2+ concentration is important for GSIS, and also for ER function. The enzyme GK, which is considered a “glucose sensor” in pancreatic beta-cells, regulates pancreatic beta cell mass as well as their function. The temporally fluctuating activation of stress signaling is required for the maintenance of beta-cell survival, whereas its persistent activation results in beta-cell dysfunction and apoptosis. Indeed, ROS generation is not only a harmful process but, rather, plays a substantial role in the normal insulin signal transduction and is one of the metabolic signals stimulating insulin secretion. The ROS levels need to be finely regulated to keep good radicals from going bad thus avoiding oxidative damages. The ratio of the oxidized form of glutathione (GSSG) and the reduced form (GSH) is a dynamic indicator of the oxidative stress. The cellular adaptive response to oxidative stress is finely regulated by Nrf2, which upregulates transcription of antioxidant and phase II detoxification enzymes. Regulation of gene transcription is regulated at different biological levels. Recently, miRNAs target genes emerged important for pancreas development, beta-cell proliferation, insulin secretion, and exocytosis. Interestingly, as expression of the transcription factors implicated in the regulation of insulin transcription, such as MafA, Pdx-1, and FoxO1, are controlled by the relationship between themselves for instance, FoxO1 and PDX-1 bind directly to the MafA promoter and mediate MafA transcription, and transcription of the gene coding for PDX-1 is negatively regulated by the binding of FoxO1 to the PDX-1 promoter.

Text mining of the figure suggests these Homo sapiens genes: EGFR, PPARA, FOXO1, MAFA
